DNA-directed RNA polymerase subunit omega (rpoZ, UniProt P0A800)

Organism: Escherichia coli K-12
EC: 2.7.7.6

Function
Involved in DNA-directed RNA polymerase activity. Promotes RNA polymerase assembly. Latches the N- and C- terminal regions of the beta' subunit thereby facilitating its interaction with the beta and alpha subunits.

Reactions it takes part in
DNA-directed RNA polymerase omega protein => DNA-directed RNA polymerase subunit omega